MNXR197448: reaction in the MetaNetX namespace

Reaction: 2-Oxoglutaryl-CoA = 4 H(+) + 5-oxo-2-furoyl-CoA + H2O
Mass and charge balanced.
Compounds:
- 2-Oxoglutaryl-CoA (MNXM1370830; keggC:C20447), C26H40N7O20P3S, charge 0, SMILES CC(C)(COP(=O)(O)OP(=O)(O)OC[C@H]1O[C@@H](N2C=NC3=C2N=CN=C3N)[C@H](O)[C@@H]1OP(=O)(O)O)[C@@H](O)C(=O)NCCC(=O)NCCSC(=O)C(=O)CCC(=O)O
- H(+) (MNXM1; mnx:PROTON), H, charge 1, SMILES [H+]
- 5-oxo-2-furoyl-CoA (MNXM4393; metacycM:CPD-14109), C26H34N7O19P3S, charge -4, SMILES CC(C)(COP(=O)([O-])OP(=O)([O-])OC[C@H]1O[C@@H](N2C=NC3=C2N=CN=C3N)[C@H](O)[C@@H]1OP(=O)([O-])[O-])[C@@H](O)C(=O)NCCC(=O)NCCSC(=O)C1=CCC(=O)O1
- H2O (WATER; mnx:WATER), H2O, charge 0, SMILES [H]O[H]

The same reaction in each source database:
- ModelSEED rxn40722: H2O + 5-oxo-2-furoyl-CoA = H+ + (2Z)-2-hydroxypent-2-enedioyl-CoA
